Causal activity model. Organism: Danio rerio.

1. activity of bdnf [PMID 35345456]
   is causally upstream of or within circadian rhythm [PMID 35345456]
2. activity of bdnf [PMID 35345456]
   is causally upstream of or within circadian behavior [PMID 35345456]

Gene products: bdnf

Model: Circadian rhythm enabled by bdnf Drer